Automatic matches of the figure's words to Homo sapiens gene names (unchecked): MUC4, ERBB2, BAX, EGFR, KEAP1, GCLC

Caption: Apoptotic effect of cyanidin-3-O-glycoside (C3G) via multiple cellular signaling pathways on female reproductive processes. Created in BioRender. Kolesárová, (A) (2025) https://BioRender.com/r40y023. Bax: Bcl-2-associated X protein, Bcl-2: B-cell lymphoma 2, Caspase: Cysteine aspartate protease, C3G: Cyanidin-3-O-glucoside, EGFR–Epidermal growth factor receptor, Erβ: Estrogen receptor beta, ErbB2: Receptor tyrosine kinase 2, GCLC: Glutamate-cysteine ligase catalytic subunit, HO-1: Heme oxygenase-1, Keap1: Kelch-like ECH-associated protein 1, Ki-67: Marker of proliferation Ki-67, NQO1: NAD(P)H quinone dehydrogenase 1, MUC4: Mucin 4, NF-κB–Nuclear factor kappa B, Nrf-2: Nuclear factor erythroid 2-related factor 2, VEGFR: Vascular endothelial growth factor receptor, p53: Tumour protein p53, p-glycoprotein: Permeability glycoprotein, PI3K/AKT–Phosphoinositide 3-kinase/Protein kinase B (AKT) pathway, ROS: Reactive oxygen species
Paper: The therapeutic potential of cyanidin-3-O-glucoside relating to female reproductive health. Katarina Majerik Behinska, et al. Front Pharmacol. 2025;16(NA). PMC12311473, F1
Pathway figure: Apoptotic effect of cyanidin-3-O-glycoside (C3G) via multiple cellular signaling pathways on female reproductive processes
